EC 1.14.11.13: gibberellin 2beta-dioxygenase

Reaction catalysed:
- gibberellin A1 + 2-oxoglutarate + O2 = gibberellin A8 + succinate + CO2
Other names: gibberellin 2beta-hydroxylase
Comments:
- Also acts on a number of other gibberellins.
Class: Oxidoreductases (EC 1.-.-.-) > Acting on paired donors, with incorporation or reduction of molecular oxygen. The oxygen incorporated need not be derived from O2 (EC 1.14.-.-) > With 2-oxoglutarate as one donor, and incorporation of one atom each of oxygen into both donors (EC 1.14.11.-)
Rhea reactions: gibberellin A1 + 2-oxoglutarate + O2 = gibberellin A8 + succinate + CO2 (RHEA:15005)
Cofactors recorded on its proteins: Fe(2+) (12), L-ascorbate (4), Fe cation (3)
Pathways recorded on its proteins:
- Plant hormone biosynthesis; gibberellin biosynthesis (11)

Swiss-Prot proteins (15 in 4 organisms):
- Arabidopsis thaliana (Mouse-ear cress): GA2OX1 (Q8LEA2), GA2OX2 (Q9XFR9), GA2OX3 (O64692), GA2OX4 (Q9C7Z1), GA2OX6 (Q9FZ21), GA2OX7 (Q9C6I4), GA2OX8 (O49561)
- Oryza sativa subsp. japonica (Rice): GA2OX1 (Q5W726), GA2OX2 (Q5ZA21), GA2OX3 (Q8S0S6), GA2OX5 (Q8LGZ9), GA2OX6 (Q7XP65)
- Phaseolus coccineus (Scarlet runner bean) (Phaseolus multiflorus): GA2OX1 (Q9XG83)
- Pisum sativum (Garden pea) (Lathyrus oleraceus): GA2OX1 (Q9SQ80), GA2OX2 (Q9XHM5)
